MNXR123092: RXN-9979.c

Reaction: CO2 + 3,4-dihydroxyphenylacetaldehyde = 3-(3,4-dihydroxyphenyl)pyruvate + H(+)
Mass and charge balanced.
Compounds:
- CO2 (MNXM13; chebi:16526), CO2, charge 0, SMILES O=C=O
- 3,4-dihydroxyphenylacetaldehyde (MNXM1401; chebi:27978), C8H8O3, charge 0, SMILES O=CCC1=CC=C(O)C(O)=C1
- 3-(3,4-dihydroxyphenyl)pyruvate (MNXM1887; chebi:29055), C9H7O5, charge -1, SMILES O=C([O-])C(=O)CC1=CC(O)=C(O)C=C1
- H(+) (MNXM1; mnx:PROTON), H, charge 1, SMILES [H+]

The same reaction in each source database:
- MetaCyc RXN-9979: H+ + 3-(3,4-dihydroxyphenyl)pyruvate => 3,4-dihydroxyphenylacetaldehyde + CO2
- ModelSEED rxn25957 (RXN-9979.c): H+ + 3-(3,4-Dihydroxyphenyl)pyruvate = CO2 + Protocatechuatealdehyde
